MNXR205199: reaction in the MetaNetX namespace

Reaction: CMP (MNXM1103302) + GQ1c (MNXM1564003) = CMP-N-acetyl-beta-neuraminate (MNXM1103953) + GT1c (MNXM1564007)
Not balanced or not checked.

The same reaction in each source database:
- VMH HMR_0858: CMP-N-acetyl-beta-neuraminate(2-) + GT1c => h + CMP + GQ1c
- VMH ST6GALNAC27: GT1c + CMP-N-acetyl-beta-neuraminate(2-) => h + CMP + GQ1c
